Ortholog: anthranilate 1,2-dioxygenase (deaminating, decarboxylating) small subunit
KEGG ortholog K05600
Symbol: antB
EC: 1.14.12.1

Reactions catalysed:
  Anthranilate + Oxygen + NADH + H+ <=> Catechol + Ammonia + CO2 + NAD+ (R00823)
  Anthranilate + Oxygen + NADPH + H+ <=> Catechol + Ammonia + CO2 + NADP+ (R00825)

Pathways:
  Aminobenzoate degradation (map00627)
  Metabolic pathways (map01100)
  Microbial metabolism in diverse environments (map01120)

Modules:
  Anthranilate degradation, anthranilate => catechol (M00637)

Functional classification:
  Enzymes > 1. Oxidoreductases > 1.14  Acting on paired donors, with incorporation or reduction of molecular oxygen > 1.14.12  With NADH or NADPH as one donor, and incorporation of two atoms of oxygen into the other donor > 1.14.12.1  anthranilate 1,2-dioxygenase (deaminating, decarboxylating)
  Dioxygenases [br01602.html] > Dioxygenases in aromatic ring cleavage

Genes in model organisms:
  Pseudomonas aeruginosa PAO1: antB

Cross-references:
  COG: COG5517
  GO: 0018618

References:
  Eby DM et al. Characterization and evolution of anthranilate 1,2-dioxygenase from Acinetobacter sp. strain ADP1. J Bacteriol 183:109-18 (2001) doi:10.1128/JB.183-1.109-118.2001
